Organism: Clostridium botulinum (strain Kyoto / Type A2)

Sub-pathway: CoA from (R)-pantothenate
Step 1 of 5: Type III pantothenate kinase, gene coaX (CLM_4008), UniProt C1FNC9, EC 2.7.1.33
  (R)-pantothenate + ATP = (R)-4'-phosphopantothenate + ADP + H(+) [RHEA:16373]
  Cofactors: NH4(+), K(+)
  Location: Cytoplasm
  Function: Catalyzes the phosphorylation of pantothenate (Pan), the first step in CoA biosynthesis.
  Evidence for the pathway: by sequence model
Step 4 of 5: Phosphopantetheine adenylyltransferase, gene coaD (CLM_2793), UniProt C1FSR3, EC 2.7.7.3
  (R)-4'-phosphopantetheine + ATP + H(+) = 3'-dephospho-CoA + diphosphate [RHEA:19801]
  Cofactors: Mg(2+)
  Location: Cytoplasm
  Function: Reversibly transfers an adenylyl group from ATP to 4'-phosphopantetheine, yielding dephospho-CoA (dPCoA) and pyrophosphate.
  Evidence for the pathway: by sequence model

Pathway: coenzyme A biosynthesis (cofactor biosynthesis) in Clostridium botulinum (strain Kyoto / Type A2).
